Relations of Homo sapiens LINC01770 in Comparative Toxicogenomics Database, through Pathway Commons

LINC01770 is affected by Lactic Acid [PMID 30851411].